Pathway figure: Cell cycle pathway diagram obtained from GenMAPP (Gene Map Annotator and Pathway Profiler, Gladstone Institutes, University of San Francisco, San Francisco, CA [38]
Paper: Gene expression profiling reveals effects of Cimicifuga racemosa (L.) NUTT. (black cohosh) on the estrogen receptor positive human breast cancer cell line MCF-7. Friedemann Gaube, et al. BMC Pharmacol. 2007;7:11-11. PMC2194763, F5
Text mining of the figure suggests these Homo sapiens genes: EP300, BUB1, TGFB1, ESPL1, PRKDC, ATR, BUB3, GSK3B, ATM, MPEG1, SMAD3, SMAD4, SKP2, PTTG1, RB1, TP53, BUB1B, CHEK1, CHEK2, MAD2L1, YWHAG, CDKN1B, CDC20, MAD2L2, PCNA, CDC25C, CDC25B, CCNE2, CCNA1, CCNB1, CCNE1, CCND2, CCNA2, CCNB2, CCNH, CDK2, CCNB3, PLK1, CDC6, CDH1, ABL1, PKMYT1, RBL1, CDC14A, CDC7, TFDP1, TBC1D8, UBE2F
Text mining of the figure suggests these Mus musculus genes: Ep300, Bub1, Tgfb1, Espl1, Prkdc, Atr, Bub3, Gsk3b, Atm, Mpeg1, Smad3, Smad4, Skp2, Rb1, Bub1b, Chek1, Chek2, Mad2l1, Ywhag, Cdkn1b, Cdc20, Mad2l2, Pcna, Cdc25c, Cdc25b, Ccne2, Ccna1, Ccnb1, Ccne1, Ccnd2, Ccna2, Ccnb2, Ccnh, Cdk2, Ccnb3, Plk1, Cdc6, Cdh1, Abl1, Pkmyt1, Rbl1, Cdc14a, Cdc7, Tfdp1, Tbc1d8, Mcm2, Mcm3, Mcm4, Mcm6, Mcm7, E2f1, Hdac1, E2f2, E2f6, E2f3, Ube2f, Hdac3, E2f4, Hdac4, Hdac8

Caption: Cell cycle pathway diagram obtained from GenMAPP (Gene Map Annotator and Pathway Profiler, Gladstone Institutes, University of San Francisco, San Francisco, CA [38]. Proteins involved in cell cycle control are displayed from left to right as cell cycle progresses from G1 through S and G2 to M-phase. Genes with boxes marked black were upregulated. Genes marked with grey boxes were downregulated.
